MNXR185382: reaction in the MetaNetX namespace

Reaction: UDP-N-acetyl-alpha-D-galactosamine + Lactosyl-Ceramides = UDP + a ganglioside GA2 (d18:1(4E))
Not balanced or not checked.

The same reaction in each source database:
- ModelSEED rxn43808: Lactosyl-Ceramides + UDP-GalNAc = UDP + GA2
